Tetracenomycin F2
KEGG compound C12366
Also called: Tcm F2

[Properties]
Formula: C20H16O8
Exact mass: 384.0845
Mol weight: 384.33

[Reactions]
Tetracenomycin F2 <=> Tetracenomycin F1 + H2O (R06699, EC 4.2.1.154)
9,14-Decaketide intermediate 1 <=> Tetracenomycin F2 + Acyl-carrier protein (R09355)
10 Malonyl-CoA <=> Tetracenomycin F2 + 10 CoA + 10 CO2 + 2 H2O (R10960, EC 2.3.1.235)

[Pathways]
Biosynthesis of type II polyketide products (map01057)
Metabolic pathways (map01100)
Biosynthesis of secondary metabolites (map01110)

[Modules]
Tetracenomycin C/8-demethyltetracenomycin C biosynthesis, tetracenomycin F2 => tetracenomycin C/8-demethyltetracenomycin C (M00783)

[Classification]
Lipids > PK  Polyketides > PK13 Aromatic polyketides > PK1312 Other aromatic polyketides

[Cross-references]
CAS: 150547-38-9
PubChem: 582756
ChEBI: 198329 32207
J-GLOBAL: J906.086C
